# nucleotide-excision repair factor 1 complex
Organism: Saccharomyces cerevisiae S288C
Source: CYC2008 curated catalogue

Subunits:
- RAD1
- RAD10
- RAD14

Method: Affinity Capture-Western,Co-purification
References: PMID 8621533